Rv1460 regulon
Mycobacterium tuberculosis H37Rv, Abasy Atlas

Regulator gene: transcriptional regulator

Activated targets (1):
- Rv1460, transcriptional regulator: weak evidence

Targets with no stated sign (5):
- mazE1, antitoxin MazE1: weak evidence
- mazF1, toxin MazF1: weak evidence
- PE22, PE family protein PE22: weak evidence
- lsr2, iron-regulated H-NS-like protein: weak evidence
- Rv1116, hypothetical protein: weak evidence
